MNXR157925: Lumped glycosyltransferase reactions group O:11: mannosyltransferase, rhamnosyltransferase, galactosyltransferase

Reaction: Periplasmic O antigen group O:11 repeat unit on undecaprenyl diphosphate carrier (MNXM1094390) + UDP (MNXM1102128) + GDP (MNXM1103285) + dTDP (MNXM152) = GDP-alpha-D-mannose (MNXM1104188) + UDP-alpha-D-galactose (MNXM1104754) + dTDP-beta-L-rhamnose (MNXM1106112) + Undecaprenyl diphospho N-acetyl-glucosamine (MNXM1363753)
Not balanced or not checked.

The same reaction in each source database:
- BiGG GTLOA11 (Lumped glycosyltransferase reactions group O:11: mannosyltransferase, rhamnosyltransferase, galactosyltransferase): DTDP C10H13N2O11P2 + GDP C10H12N5O11P2 + UDP C9H11N2O12P2 + Periplasmic O antigen group O:11 repeat unit on undecaprenyl diphosphate carrier = DTDP-L-rhamnose + GDP-D-mannose + UDPgalactose + Undecaprenyl diphospho N-acetyl-glucosamine
